MNXR136514: rbs_461

Reaction: O2 + 2 Menaquinol = 2 menaquinone-2 + 2 H2O
Mass and charge balanced.
EC numbers: 1.10.3.12 (Transferred entry: 7.1.1.5)

The same reaction in each source database:
- ModelSEED rxn11148 (rbs_461): 0.5 O2 + Menaquinol = H2O + mql7
- ModelSEED rxn16334 (menaquinol:O2 oxidoreductase (H+-transporting); R09492): O2 + 2 Menaquinol = 2 H2O + 2 mql7
